# Fat2
Organism: Mus musculus
Protein name: Protocadherin Fat 2

Receptors in cell-cell communication lists:
1. Cftr (Cystic fibrosis transmembrane conductance regulator): listed by NicheNet v1; predicted
2. Grid2 (Glutamate receptor ionotropic, delta-2): listed by NicheNet v1; predicted